A mathematical model
Converted automatically from a diagram. The converter did not recognize some arrows, so a reaction below may stand for an inhibition or another kind of link.


Species
- ALOX12: symbol species_0; initial 0; Ensembl ENSG00000108839. Homology Mapping from Mus musculus to Homo sapiens: Original ID = S:P39655
- 15-epi-LXB4: symbol species_1; initial 0
- ALOX15B: symbol species_2; initial 0; Ensembl ENSG00000179593. Alox15b (also termed 8-lipoxygenase, 8-lox, and 15-lipoxygenase type II) [https://en.wikipedia.org/wiki/Lipoxygenase#Mouse_lipoxygenases] Homology Mapping from Mus musculus to Homo sapiens: Original ID = S:O35936
- cf678: symbol species_3; initial 0
- LXA4: symbol species_4; initial 0
- ALOX12: symbol species_5; initial 0; Ensembl ENSG00000108839. Homology Mapping from Mus musculus to Homo sapiens: Original ID = S:P39655
- 15-HETE: symbol species_6; initial 0. "Various cell types metabolize arachidonic acid to 15(S)-hydroperoxyeicosatetraenoic acid (15(S)-HpETE). This initial hydroperoxide product is extremely short-lived in cells: if not otherwise metabolized, it is rapidly reduced to 15(S)-HETE." [https://en.wikipedia.org/wiki/15-Hydroxyeicosatetraenoic_acid]
- Arachidonic acid: symbol species_7; initial 0
- PTGR2: symbol species_8; initial 0; Ensembl ENSG00000140043. AKA Zadh1 Homology Mapping from Mus musculus to Homo sapiens: Original ID = L:77219
- a2f5a: symbol species_9; initial 0
- HPGD: symbol species_10; initial 0; Ensembl ENSG00000164120. Homology Mapping from Mus musculus to Homo sapiens: Original ID = L:15446
- 11-trans-LTC4: symbol species_11; initial 0
- 5,12-diHETE: symbol species_12; initial 0
- TRPA1: symbol species_13; initial 0; Ensembl ENSG00000104321. AKA Transient receptor potential cation channel, subfamily A, member 1, also known as transient receptor potential ankyrin 1 or TRPA1 [https://en.wikipedia.org/wiki/TRPA1] Homology Mapping from Mus musculus to Homo sapiens: Original ID = S:Q8BLA8
- EXD4: symbol species_14; initial 0
- 15-oxoETE: symbol species_15; initial 0
- PPARD: symbol species_16; initial 0; Ensembl ENSG00000112033. AKA Peroxisome proliferator-activated receptor beta or delta (PPAR-β or PPAR-δ) [https://en.wikipedia.org/wiki/Peroxisome_proliferator-activated_receptor_delta] Homology Mapping from Mus musculus to Homo sapiens: Original ID = S:P35396
- 12-HETE: symbol species_17; initial 0
- 8-HpETE: symbol species_18; initial 0
- CYP4A11: symbol species_19; initial 0; Ensembl ENSG00000187048. Homology Mapping from Mus musculus to Homo sapiens: Original ID = L:13117
- d748a: symbol species_20; initial 0
- CYSLTR2: symbol species_21; initial 0; Ensembl ENSG00000152207. AKA Cysteinyl leukotriene receptor 2, also termed CYSLTR [https://en.wikipedia.org/wiki/Cysteinyl_leukotriene_receptor_2] Homology Mapping from Mus musculus to Homo sapiens: Original ID = S:Q920A1
- ALOX12: symbol species_22; initial 0; Ensembl ENSG00000108839. Homology Mapping from Mus musculus to Homo sapiens: Original ID = S:P39655
- 12-epi-LTB4: symbol species_23; initial 0
- DPEP1: symbol species_24; initial 0; Ensembl ENSG00000015413. Homology Mapping from Mus musculus to Homo sapiens: Original ID = L:13479
- d6505: symbol species_25; initial 0
- LTB4: symbol species_26; initial 0
- 12-oxo-LTB4: symbol species_27; initial 0
- CYP4A22: symbol species_28; initial 0; Ensembl ENSG00000162365. Homology Mapping from Mus musculus to Homo sapiens: Original ID = L:277753
- HXA3: symbol species_29; initial 0
- 20-carboxy-LTB4: symbol species_30; initial 0
- LTA4: symbol species_31; initial 0
- CYP4F2: symbol species_32; initial 0; Ensembl ENSG00000186115. Homology Mapping from Mus musculus to Homo sapiens: Original ID = L:72054
- 20-hydroxy-LTB4: symbol species_33; initial 0
- ACOX3: symbol species_34; initial 0; Ensembl ENSG00000087008. Homology Mapping from Mus musculus to Homo sapiens: Original ID = L:80911
- fe1f1: symbol species_35; initial 0
- dee62: symbol species_36; initial 0
- Ggt1: symbol species_37; initial 0. No homologues found for original id L:14598
- 11-trans-LTD4: symbol species_38; initial 0
- CYP4F12: symbol species_39; initial 0; Ensembl ENSG00000186204. Homology Mapping from Mus musculus to Homo sapiens: Original ID = L:64385
- LTC4: symbol species_40; initial 0
- GGT: symbol species_41; initial 0
- HXEH: symbol species_42; initial 0
- PTGR2: symbol species_43; initial 0; Ensembl ENSG00000140043. AKA Zadh1 Homology Mapping from Mus musculus to Homo sapiens: Original ID = L:77219
- 18-carboxy-
dinor-LTB4: symbol species_44; initial 0
- LTA4H: symbol species_45; initial 0; Ensembl ENSG00000111144. Homology Mapping from Mus musculus to Homo sapiens: Original ID = L:16993
- 8-HETE: symbol species_46; initial 0
- 15-HETE: symbol species_47; initial 0. "Various cell types metabolize arachidonic acid to 15(S)-hydroperoxyeicosatetraenoic acid (15(S)-HpETE). This initial hydroperoxide product is extremely short-lived in cells: if not otherwise metabolized, it is rapidly reduced to 15(S)-HETE." [https://en.wikipedia.org/wiki/15-Hydroxyeicosatetraenoic_acid]
- ALOX15: symbol species_48; initial 0; Ensembl ENSG00000161905. AKA ALOX15 (also termed arachidonate 15-lipoxygenase, 15-lipoxygenase-1, 15-LO-1, 15-LOX-1) [https://en.wikipedia.org/wiki/ALOX15] Homology Mapping from Mus musculus to Homo sapiens: Original ID = S:P39654
- EXE4: symbol species_49; initial 0
- LXA4: symbol species_50; initial 0
- ACAA1: symbol species_51; initial 0; Ensembl ENSG00000060971. Homology Mapping from Mus musculus to Homo sapiens: Original ID = L:113868
- LTB4R: symbol species_52; initial 0; Ensembl ENSG00000213903. AKA Leukotriene B4 receptor 1[https://en.wikipedia.org/wiki/Leukotriene_B4_receptor_1] Homology Mapping from Mus musculus to Homo sapiens: Original ID = S:O88855
- EHHADH: symbol species_53; initial 0; Ensembl ENSG00000113790. Homology Mapping from Mus musculus to Homo sapiens: Original ID = L:74147
- 15-epi-LXA4: symbol species_54; initial 0
- Dpep2: symbol species_55; initial 0. No homologues found for original id L:319446
- FPR2: symbol species_56; initial 0; Ensembl ENSG00000171049. AKA N-formyl peptide receptor 2 (FPR2), because of its interaction with lipoxin A4, FPR2 is also commonly named the ALX/FPR2 or just ALX receptor. [https://en.wikipedia.org/wiki/Formyl_peptide_receptor_2] Homology Mapping from Mus musculus to Homo sapiens: Original ID = S:O88536
- ALOX5: symbol species_57; initial 0; Ensembl ENSG00000012779. Homology Mapping from Mus musculus to Homo sapiens: Original ID = L:11689
- bf4f4: symbol species_58; initial 0
- ALOX15: symbol species_59; initial 0; Ensembl ENSG00000161905. Alox15 (also termed leukocyte-type 12-Lox, 12-Lox-l, and 12/15-Lox) [https://en.wikipedia.org/wiki/Lipoxygenase#Mouse_lipoxygenases] Homology Mapping from Mus musculus to Homo sapiens: Original ID = S:P39654
- LTE4: symbol species_60; initial 0
- 6-trans-delta-LTB4: symbol species_61; initial 0
- TRPV1: symbol species_62; initial 0; Ensembl ENSG00000196689. AKA The transient receptor potential cation channel subfamily V member 1 (TrpV1), also known as the capsaicin receptor and the vanilloid receptor 1 [https://en.wikipedia.org/wiki/TRPV1] Homology Mapping from Mus musculus to Homo sapiens: Original ID = S:Q704Y3
- ALOX12: symbol species_63; initial 0; Ensembl ENSG00000108839. Homology Mapping from Mus musculus to Homo sapiens: Original ID = L:11684
- ALOX5: symbol species_64; initial 0; Ensembl ENSG00000012779. AKA Arachidonate 5-lipoxygenase, also known as ALOX5, 5-lipoxygenase, 5-LOX, or 5-LO [https://en.wikipedia.org/wiki/Arachidonate_5-lipoxygenase] Homology Mapping from Mus musculus to Homo sapiens: Original ID = S:P48999
- 5-HEDH: symbol species_65; initial 0
- LTA4H: symbol species_66; initial 0; Ensembl ENSG00000111144. Homology Mapping from Mus musculus to Homo sapiens: Original ID = L:16993
- GGT5: symbol species_67; initial 0; Ensembl ENSG00000099998. Homology Mapping from Mus musculus to Homo sapiens: Original ID = L:23887
- ALOX15B: symbol species_68; initial 0; Ensembl ENSG00000179593. Alox15b (also termed 8-lipoxygenase, 8-lox, and 15-lipoxygenase type II) [https://en.wikipedia.org/wiki/Lipoxygenase#Mouse_lipoxygenases] Homology Mapping from Mus musculus to Homo sapiens: Original ID = S:O35936
- 12-HpETE: symbol species_69; initial 0. AKA 12S-HpETE
- 11-trans-LTE4: symbol species_70; initial 0
- 12(R)-HpETE
: symbol species_71; initial 0
- c69a1: symbol species_72; initial 0
- HXB3: symbol species_73; initial 0
- TXB3: symbol species_74; initial 0
- 15-oxo-LXA4: symbol species_75; initial 0
- LTC4S: symbol species_76; initial 0; Ensembl ENSG00000213316. Homology Mapping from Mus musculus to Homo sapiens: Original ID = L:17001
- abff6: symbol species_77; initial 0
- MBD: symbol species_78; initial 0
- ALOX15B: symbol species_79; initial 0; Ensembl ENSG00000179593. Alox15b (also termed 8-lipoxygenase, 8-lox, and 15-lipoxygenase type II) [https://en.wikipedia.org/wiki/Lipoxygenase#Mouse_lipoxygenases] Homology Mapping from Mus musculus to Homo sapiens: Original ID = S:O35936
- ALOX15: symbol species_80; initial 0; Ensembl ENSG00000161905. Alox15 (also termed leukocyte-type 12-Lox, 12-Lox-l, and 12/15-Lox) [https://en.wikipedia.org/wiki/Lipoxygenase#Mouse_lipoxygenases] Homology Mapping from Mus musculus to Homo sapiens: Original ID = S:P39654
- LXB4: symbol species_81; initial 0
- aa802: symbol species_82; initial 0
- fc05c: symbol species_83; initial 0
- EXC4: symbol species_84; initial 0
- d168a: symbol species_85; initial 0
- 15-HpETE: symbol species_86; initial 0. "Various cell types metabolize arachidonic acid to 15(S)-hydroperoxyeicosatetraenoic acid (15(S)-HpETE). This initial hydroperoxide product is extremely short-lived in cells: if not otherwise metabolized, it is rapidly reduced to 15(S)-HETE." [https://en.wikipedia.org/wiki/15-Hydroxyeicosatetraenoic_acid]
- ALOX15: symbol species_87; initial 0; Ensembl ENSG00000161905. Homology Mapping from Mus musculus to Homo sapiens: Original ID = L:11687
- 12-HEDH: symbol species_88; initial 0
- LXB4: symbol species_89; initial 0
- TXA3: symbol species_90; initial 0
- LTB4R2: symbol species_91; initial 0; Ensembl ENSG00000213906. AKA Leukotriene B4 receptor 2, also known as BLT2, BLT2 receptor, and BLTR2 [https://en.wikipedia.org/wiki/Leukotriene_B4_receptor_2] Homology Mapping from Mus musculus to Homo sapiens: Original ID = S:Q9JJL9
- 5-oxoETE: symbol species_92; initial 0
- PTGR1: symbol species_93; initial 0; Ensembl ENSG00000106853. AKA Ltb4dh Homology Mapping from Mus musculus to Homo sapiens: Original ID = L:67103
- PPARA: symbol species_94; initial 0; Ensembl ENSG00000186951. AKA Peroxisome proliferator-activated receptor alpha Homology Mapping from Mus musculus to Homo sapiens: Original ID = S:P23204
- 5-HpETE: symbol species_95; initial 0
- 5,12 DiHETE: symbol species_96; initial 0
- 5-HETE: symbol species_97; initial 0
- CYSLTR1: symbol species_98; initial 0; Ensembl ENSG00000173198. AKA Cysteinyl leukotriene receptor 1, also termed CYSLTR1 [https://en.wikipedia.org/wiki/Cysteinyl_leukotriene_receptor_1] Homology Mapping from Mus musculus to Homo sapiens: Original ID = S:Q99JA4
- PTGR1: symbol species_99; initial 0; Ensembl ENSG00000106853. AKA Ltb4dh Homology Mapping from Mus musculus to Homo sapiens: Original ID = L:67103
- LTD4: symbol species_100; initial 0
- 13,14-dihydro-
15-oxo-LXA4: symbol species_101; initial 0
- ffd22: symbol species_102; initial 0
- ALOX12: symbol species_103; initial 0; Ensembl ENSG00000108839. Homology Mapping from Mus musculus to Homo sapiens: Original ID = S:P39655
- ALOX15: symbol species_104; initial 0; Ensembl ENSG00000161905. Alox15 (also termed leukocyte-type 12-Lox, 12-Lox-l, and 12/15-Lox) [https://en.wikipedia.org/wiki/Lipoxygenase#Mouse_lipoxygenases] Homology Mapping from Mus musculus to Homo sapiens: Original ID = S:P39654
- PPARA: symbol species_105; initial 0; Ensembl ENSG00000186951. AKA Peroxisome proliferator-activated receptor alpha Homology Mapping from Mus musculus to Homo sapiens: Original ID = S:P23204
- 6-trans-12-epi-delta-LTB4: symbol species_106; initial 0
- ACOX1: symbol species_107; initial 0; Ensembl ENSG00000161533. Homology Mapping from Mus musculus to Homo sapiens: Original ID = L:11430
- ACOX2: symbol species_108; initial 0; Ensembl ENSG00000168306. Homology Mapping from Mus musculus to Homo sapiens: Original ID = L:93732
- CYP4A22: symbol species_109; initial 0; Ensembl ENSG00000162365. Homology Mapping from Mus musculus to Homo sapiens: Original ID = L:13118
- LTC4S: symbol species_110; initial 0; Ensembl ENSG00000213316. Homology Mapping from Mus musculus to Homo sapiens: Original ID = L:17001
- a57d5: symbol species_111; initial 0
- 12-oxoETE: symbol species_112; initial 0
- ALOX12: symbol species_113; initial 0; Ensembl ENSG00000108839. Homology Mapping from Mus musculus to Homo sapiens: Original ID = S:P39655

Reactions
1. id574fa6dc (biochemical reaction): Arachidonic acid => 15-HpETE
   catalyst: ALOX15 (species_87)
2. cd374 (biochemical reaction): 15-HETE (species_6) => LTC4
   catalyst: LTC4S (species_110)
   PMID 26139350
3. b7ec9 (biochemical reaction): 15-HETE (species_47) => HXA3
   catalyst: dee62
   PMID 26139350
4. idf5482975 (biochemical reaction): LXA4 (species_50) => 15-oxo-LXA4
   catalyst: HPGD
5. f4813 (biochemical reaction): 12-HETE => 5,12 DiHETE
   catalyst: ALOX5 (species_64)
   PMID 18761324
6. id6d73c8fb (biochemical reaction): Arachidonic acid => LTA4
   catalyst: ALOX5 (species_57)
7. iddea48c53 (biochemical reaction): EXC4 => EXD4
   catalyst: ffd22
8. f3b1b (biochemical reaction): 15-HETE (species_6) => 8-HpETE
   catalyst: ALOX15B (species_79)
   PMID 26139350
9. def83 (biochemical reaction): 15-HETE (species_6) => 12-HpETE
   catalyst: cf678
   PMID 26139350
10. idd8814a8d: LTB4 => bf4f4
   PMID 26139350
11. id8ebf2e05 (biochemical reaction): LTA4 => 12-epi-LTB4
12. idc6ee6af3 (biochemical reaction): 20-hydroxy-LTB4 => 20-carboxy-LTB4
13. ide3e5e516 (biochemical reaction): LTA4 => LXB4 (species_89)
   catalyst: ALOX12 (species_63)
14. id13eb13f9 (biochemical reaction): LTC4 => LTD4
   catalysts: ffd22, GGT
   PMID 26139350
15. aedad: HXA3 => d748a
   PMID 26139350
16. id8f3c10bc (biochemical reaction): LTC4 => 11-trans-LTC4
17. id864a78a9 (biochemical reaction): LTD4 => LTE4
   catalysts: abff6, MBD
   PMID 26139350
18. a16a8 (biochemical reaction): 15-HETE (species_6) => LTB4
   catalyst: LTA4H (species_66)
   PMID 26139350
19. da783: LTE4 => aa802
   PMID 26139350
20. d5417 (biochemical reaction): 15-HETE (species_6) => c69a1
   PMID 26139350
21. a3039 (biochemical reaction): 15-HETE (species_6) => 12(R)-HpETE

   catalyst: ALOX12 (species_5)
   PMID 26139350
22. id3c11ff27 (biochemical reaction): Arachidonic acid => HXA3
   catalyst: ALOX12 (species_63)
23. id2c29ded6 (biochemical reaction): EXD4 => EXE4
   catalyst: abff6
24. idfa747c29 (biochemical reaction): LTD4 => 11-trans-LTD4
25. f6161: c69a1 => FPR2
   PMID 26139350
26. id9753c7b9 (biochemical reaction): Arachidonic acid => HXB3
   catalyst: ALOX12 (species_63)
27. idc569edaa (biochemical reaction): 12-HpETE => 12-HETE
28. c37e8 (biochemical reaction): Arachidonic acid => 5-HETE
   catalyst: ALOX5 (species_64)
   PMID 18761324
29. bd7c3 (biochemical reaction): Arachidonic acid => 12-HETE
   catalysts: ALOX15 (species_48), ALOX12 (species_22)
   PMID 18761324
30. f7fd3: 8-HpETE => d6505
   PMID 26139350
31. idf6f2da91 (biochemical reaction): 8-HpETE => 8-HETE
32. cf4eb (biochemical reaction): 15-HETE (species_47) => HXB3
   catalyst: dee62
   PMID 26139350
33. f0414 (biochemical reaction): Arachidonic acid => 15-HETE (species_47)
   catalyst: ALOX15 (species_48)
   PMID 18761324
34. id60a10f67 (biochemical reaction): LXA4 (species_50) => EXC4
   catalyst: LTC4S (species_76)
35. id892a210f (biochemical reaction): LTA4 => 6-trans-delta-LTB4
36. idb5ad163 (biochemical reaction): Arachidonic acid => 12-HpETE
   catalyst: ALOX12 (species_63)
37. id2b9909b7 (biochemical reaction): HXA3 => TXA3
   catalyst: HXEH
38. ide7f5e341 (biochemical reaction): LTB4 => 12-oxo-LTB4
   catalyst: a57d5
39. abf93 (biochemical reaction): 15-HETE (species_47) => 5,12-diHETE
   catalyst: ALOX12 (species_113)
   PMID 18761324
40. b46a8: 12(R)-HpETE
 => d6505
   PMID 26139350
41. cb763 (biochemical reaction): 15-HETE (species_6) => LXB4 (species_89)
   PMID 26139350
42. idb5cb741e (biochemical reaction): Arachidonic acid => 5-HpETE
   catalyst: ALOX5 (species_57)
43. eb209: HXB3 => d748a
   PMID 26139350
44. ida31a02c1 (biochemical reaction): 5-HETE => 5-oxoETE
   catalyst: 5-HEDH
45. idd2b094e2 (biochemical reaction): Arachidonic acid => 8-HpETE
   catalyst: ALOX15 (species_87)
46. id659425d4 (biochemical reaction): HXB3 => TXB3
   catalyst: HXEH
47. b05bd: LTC4 => aa802
   PMID 26139350
48. id91379063 (biochemical reaction): 15-HETE (species_6) => 15-oxoETE
   catalyst: HPGD
49. id56d09ef9 (biochemical reaction): 12-HETE => 12-oxoETE
   catalyst: 12-HEDH
50. e93ae (biochemical reaction): Arachidonic acid => LXA4 (species_50)
   catalyst: ALOX5 (species_57)
51. e3f1b (biochemical reaction): 15-HETE (species_6) => 15-HpETE
   catalyst: d168a
   PMID 26139350
52. id563b7bbe (biochemical reaction): 20-carboxy-LTB4 => 18-carboxy-
dinor-LTB4
   catalyst: fc05c
53. cb33a: 12-HpETE => d6505
   PMID 26139350
54. dd8e7: 15-HpETE => d6505
   PMID 26139350
55. idaf75c3f1 (biochemical reaction): 5-HpETE => 5-HETE
56. idf9a1a190 (biochemical reaction): 15-HpETE => LXA4 (species_50)
   catalyst: ALOX5 (species_57)
57. id4c5a7bd4 (biochemical reaction): LTA4 => LTB4
   catalyst: LTA4H (species_45)
58. idaca85037 (biochemical reaction): 15-HpETE => 15-HETE (species_6)
59. id66ef89c (biochemical reaction): 15-oxo-LXA4 => 13,14-dihydro-
15-oxo-LXA4
   catalyst: a2f5a
60. id1d855663 (biochemical reaction): LTA4 => LTC4
   catalyst: LTC4S (species_76)
61. id6df8cba5 (biochemical reaction): LTA4 => 6-trans-12-epi-delta-LTB4
62. id7b2dd4d1 (biochemical reaction): LTB4 => 20-hydroxy-LTB4
   catalyst: fe1f1
63. id5a284c22 (biochemical reaction): LTE4 => 11-trans-LTE4

This is WP4721 (SBML model, repository egonw/lipidmaps-wp-curation).

Publication: PMID 20923771

This pathway is inspired by the Lipidmaps>Eicosanoids Pathway expended pathway display [https://lipidmaps.org/pathway/pathways_maps]. Eicosanoids are a large group of compounds metabolised from arachidonic acid (AA), either via cyclooxygenases (COX)[https://www.wikipathways.org/index.php/Pathway:WP4347], lipooxygenases (LOX)[https://www.wikipathways.org/index.php/Pathway:WP4348], or cytochrome P450 monooxygenases (CYP)[https://www.wikipathways.org/index.php/Pathway:WP4349]. This pathway visualises the second route, via LOX. Green and orange boxes represent receptors, where the orange colour depicts peroxisome-proliferator activating receptors (PPARs) potentially activated by the eicosanoids. This pathway was inferred from Mus musculus pathway [WP4348_106329.gpml] with a 88.0% conversion rate. New PW, homology converted
[STIMULATION:idd8814a8d] Invalid interaction type. [STIMULATION:b05bd] Invalid interaction type. [STIMULATION:b46a8] Invalid interaction type. [STIMULATION:eb209] Invalid interaction type. [STIMULATION:aedad] Invalid interaction type. [STIMULATION:da783] Invalid interaction type. [STIMULATION:dd8e7] Invalid interaction type. [STIMULATION:f6161] Invalid interaction type. [STIMULATION:f7fd3] Invalid interaction type. [STIMULATION:cb33a] Invalid interaction type. [-:-] Miriam data (PUBMED: 26139350) for a3039 already exists. Ignoring... [-:-] Miriam data (PUBMED: 26139350) for cf4eb already exists. Ignoring... [-:-] Miriam data (PUBMED: 26139350) for e3f1b already exists. Ignoring... [-:-] Miriam data (PUBMED: 26139350) for f3b1b already exists. Ignoring... [-:-] Miriam data (PUBMED: 18761324) for c37e8 already exists. Ignoring... [-:-] Miriam data (PUBMED: 18761324) for bd7c3 already exists. Ignoring... [-:-] Miriam data (PUBMED: 18761324) for bd7c3 already exists. Ignoring... [-:-] Miriam data (PUBMED: 18761324) for f4813 already exists. Ignoring... [-:-] Miriam data (PUBMED: 18761324) for abf93 already exists. Ignoring... [-:-] Miriam data (PUBMED: 18761324) for f0414 already exists. Ignoring... [-:-] Miriam data (PUBMED: 26139350) for a16a8 already exists. Ignoring... [-:-] Miriam data (PUBMED: 26139350) for b7ec9 already exists. Ignoring... [-:-] Miriam data (PUBMED: 26139350) for cd374 already exists. Ignoring... [-:-] Miriam data (PUBMED: 26139350) for def83 already exists. Ignoring... [Complex:a760d] Empty element is invalid [Complex:b5d11] Empty element is invalid [Complex:aa548] Empty element is invalid [Complex:d4a45] Empty element is invalid